# H2:CoB-CoM heterodisulfide,ferredoxin reductase
EC 1.8.98.5
Class: Oxidoreductases > Acting on a sulfur group of donors > With other, known, physiological acceptors
Systematic name: CoB,CoM,ferredoxin:H2 oxidoreductase

[Reaction]
  2 reduced ferredoxin [iron-sulfur] cluster + CoB + CoM + 2 H+ = 2 H2 + 2 oxidized ferredoxin [iron-sulfur] cluster + CoM-S-S-CoB

[Reactions in KEGG]
  Coenzyme B + Coenzyme M + 2 Reduced ferredoxin + 2 H+ <=> Coenzyme M 7-mercaptoheptanoylthreonine-phosphate heterodisulfide + 2 Oxidized ferredoxin + 2 Hydrogen (R11943)

[Substrates]
  reduced ferredoxin [iron-sulfur] cluster; CoB; CoM; H+

[Products]
  H2; oxidized ferredoxin [iron-sulfur] cluster; CoM-S-S-CoB

[Pathways]
  Methane metabolism (map00680)
  Metabolic pathways (map01100)
  Microbial metabolism in diverse environments (map01120)

[Comment]
  This enzyme complex is found in H2-oxidizing CO2-reducing methanogenic archaea such as Methanothermobacter thermautotrophicus. It consists of a cytoplasmic complex of HdrABC reductase and MvhAGD hydrogenase. Electron pairs donated by the hydrogenase are transferred via its delta subunit to the HdrA subunit of the reductase, where they are bifurcated, reducing both ferredoxin and CoB-CoM heterodisulfide. The reductase can also form a similar complex with formate dehydrogenase, see EC 1.8.98.6, formate:CoB-CoM heterodisulfide,ferredoxin reductase. cf. EC 1.8.7.3, ferredoxin:CoB-CoM heterodisulfide reductase, EC 1.8.98.4, coenzyme F420:CoB-CoM heterodisulfide,ferredoxin reductase, and EC 1.8.98.1, dihydromethanophenazine:CoB-CoM heterodisulfide reductase.

[Orthologs]
  F420-non-reducing hydrogenase small subunit (mvhG, vhuG, K14128)
  F420-non-reducing hydrogenase iron-sulfur subunit (mvhD, vhuD, K14127)
  F420-non-reducing hydrogenase large subunit (mvhA, vhuA, K14126)
  heterodisulfide reductase subunit A2 (hdrA2, K03388)
  heterodisulfide reductase subunit B2 (hdrB2, K03389)
  heterodisulfide reductase subunit C2 (hdrC2, K03390)

[History]
  EC 1.8.98.5 created 2017

[References]
  Reeve JN et al. A hydrogenase-linked gene in Methanobacterium thermoautotrophicum strain delta H  encodes a polyferredoxin. Proc Natl Acad Sci U S A 86:3031-5 (1989) PMID:2654933
  Hedderich R et al. The heterodisulfide reductase from Methanobacterium thermoautotrophicum contains  sequence motifs characteristic of pyridine-nucleotide-dependent thioredoxin reductases. Eur J Biochem 225:253-61 (1994) PMID:7925445
  Setzke E et al. H2: heterodisulfide oxidoreductase complex from Methanobacterium thermoautotrophicum. Composition and properties. Eur J Biochem 220:139-48 (1994) PMID:8119281
  Stojanowic A et al. Physiological role of the F420-non-reducing hydrogenase (Mvh) from Methanothermobacter marburgensis. Arch Microbiol 180:194-203 (2003) PMID:12856108
  Kaster AK et al. Coupling of ferredoxin and heterodisulfide reduction via electron bifurcation in  hydrogenotrophic methanogenic archaea. Proc Natl Acad Sci U S A 108:2981-6 (2011) PMID:21262829
  Costa KC et al. VhuD facilitates electron flow from H2 or formate to heterodisulfide reductase in Methanococcus maripaludis. J Bacteriol 195:5160-5 (2013) PMID:24039260
